Compound: Pentamidine
KEGG compound C07420

## Properties
* Formula: C19H24N4O2
* Exact mass: 340.1899
* Mol weight: 340.42

## Comment
* Same as: D08333

## Cross-references
* CAS: 100-33-4
* PubChem: 9624
* ChEBI: 45081
* PDB-CCD: PNT[PDBj]
* NIKKAJI: J5.512C
